MAPK signaling pathway: ERK1/2, JNK1/2, and p38
Mitogen-Activated Protein Kinases (MAPKs) and Cholangiocarcinoma: The Missing Link. Chaobo Chen, et al. Cells. 2019 Oct;8(10):1172. PMC6829385, F1

MAPK signaling pathway: ERK1/2, JNK1/2, and p38. Activation of ERK begins with the phosphorylation of MEK1/2, followed by activation of tyrosine and threonine residues. Activated RAF binds to and phosphorylates the kinases MEK1/2 as well as activated RAS. The RAS activation occurs at the plasma membrane and is mediated by son of sevenless (SOS), a guanine nucleotide exchange factor (GEF). Signals from cell surface receptors are passed through RAS-GTP to the RAF(A/B/C) and/or PI3K, the latter then activates the PI3K/AKT signaling pathway. RAF also receives signals from the activated ligands’ G protein-coupled receptors (GPCRs). Activated RAF is capable of phosphorylating MEK, and subsequently, the ERK/MAPK signaling pathway. After activation of ERK, ERK1/2 moves to the cytoplasm and nucleus to phosphorylate other proteins. These proteins are responsible for cell regulation, growth, differentiation, and mitosis. JNK is activated in response to cytokines, growth factors, pathogens, stress, etc., and is associated with the transformation of oncogenes and growth factor pathways. Activation of JNK requires dual phosphorylation tyrosine and threonine, the MAP2Ks that catalyze this reaction are known as MKK4 (also known as SEK1) and MKK7. MKK4/7 are phosphorylated and activated by MAP3Ks, TAK1, and ASK1. Tumor necrosis factor (TNF) receptor signaling and ROS might be the major upstream mediators of JNK activation. Abnormal activation of the JNK signaling pathway is linked to the development of cancer, diabetes, inflammatory diseases, and neurodegenerative diseases. The activation of p38 is mediated by upstream kinases, MAP kinase 3 (MKK3), and MAP kinase 6 (MKK6). MKK3/6 are activated by MAP3Ks such as ASK1 and TAK1, which respond to various extracellular stimuli including osmotic shock, inflammatory cytokines, lipopolysaccharides (LPS), UV light, and growth factors.

Automatic matches of the figure's words to Homo sapiens gene names (unchecked): EGF, TNF, ATF2
